MNXR202744: reaction in the MetaNetX namespace

Reaction: 2-Dehydro-D-glucose + L-valine + H2O2 = N-(1-deoxy-beta-D-fructopyranos-1-yl)-L-valine + O2 + H2O
Mass and charge balanced.
Compounds:
- 2-Dehydro-D-glucose (MNXM1104378; keggC:C02779), C6H10O6, charge 0, SMILES O=C1[C@H](O)O[C@H](CO)[C@@H](O)[C@@H]1O
- L-valine (MNXM199; chebi:57762), C5H11NO2, charge 0, SMILES CC(C)[C@H]([NH3+])C(=O)[O-]
- H2O2 (MNXM732620; chebi:16240), H2O2, charge 0, SMILES [H]OO[H]
- N-(1-deoxy-beta-D-fructopyranos-1-yl)-L-valine (MNXM1409460; chebi:228146), C11H21NO7, charge 0, SMILES CC(C)[C@H]([NH2+]C[C@@]1(O)OC[C@@H](O)[C@@H](O)[C@@H]1O)C(=O)[O-]
- O2 (MNXM735438; chebi:15379), O2, charge 0, SMILES O=O
- H2O (WATER; mnx:WATER), H2O, charge 0, SMILES [H]O[H]

The same reaction in each source database:
- Rhea 77807: N-(1-deoxy-beta-D-fructopyranos-1-yl)-L-valine + O2 + H2O = 2-dehydro-D-glucose + L-valine + H2O2
